Metronidazole
Homo sapiens, Comparative Toxicogenomics Database, MeSH D008795

Metronidazole results in increased expression of mRNA:
- EREG, IL24 (PMID 32816093)

Metronidazole affects the expression of mRNA:
- HLA-DQB1, HLA-DRB1 (PMID 25811541)

Interactions in context:
- Metronidazole inhibits the reaction [CYP3A4 protein results in increased metabolism of Amiodarone] (PMID 15869686)
- Metronidazole inhibits the reaction [CYP3A4 protein results in increased metabolism of Tacrolimus] (PMID 15855244)
- Metronidazole inhibits the reaction [CYP3A4 protein results in increased oxidation of 7-benzyloxy-4-trifluoromethylcoumarin] (PMID 19299527)
